GCH1 (Homo sapiens): relations recorded in HumanCyc
Pathway Commons derived these pairs by rule from the database's reactions. Any PMIDs belong to those reactions, and may not test the pair.

GCH1 catalyses a step that follows the step catalysed by CA1 [PMID 120192, 234739, 1554744, 2169869, 2500984, 3080418 and 16 more]; CA10 [PMID 2500984, 8068008]; CA11 [PMID 2500984, 8068008]; CA13 [PMID 120192, 234739, 1554744, 2169869, 2500984, 3080418 and 16 more]; CA3 [PMID 120192, 234739, 1554744, 2169869, 2500984, 3080418 and 16 more]; CA4 [PMID 2500984, 8068008]; CA5A [PMID 2500984, 8068008]; CA5B [PMID 2500984, 8068008]; CA5BP1 [PMID 2500984, 8068008]; CA6 [PMID 2500984, 8068008]; CA7 [PMID 120192, 234739, 1554744, 2169869, 2500984, 3080418 and 16 more]; CA8 [PMID 2500984, 8068008]; CA9 [PMID 2500984, 8068008]; CAT [PMID 2500984, 8068008, 10666617, 12872997]; NME1 [PMID 2500984, 8068008, 9924799]; NME2 [PMID 2500984, 8068008, 9924799]; NME2P1 [PMID 2500984, 8068008]; NME3 [PMID 2500984, 8068008]; NME4 [PMID 2500984, 8068008, 9098850]; NME5 [PMID 2500984, 8068008]; NME6 [PMID 2500984, 8068008]; NME7 [PMID 2500984, 8068008].
GCH1 catalyses a step that precedes the step catalysed by MTHFD1 [PMID 1881876, 2500984, 3053686, 3871768, 7663943, 8068008]; MTHFD1L [PMID 2500984, 8068008, 16171773].